Ortholog: protein phosphatase 1E
KEGG ortholog K17501
Symbol: PPM1E, POPX1
EC: 3.1.3.16

[Functional classification]
KEGG Orthology (KO) > Brite Hierarchies > Protein families: metabolism > Protein phosphatases and associated proteins
Enzymes > 3. Hydrolases > 3.1  Acting on ester bonds > 3.1.3  Phosphoric-monoester hydrolases > 3.1.3.16  protein-serine/threonine phosphatase
Protein phosphatases and associated proteins > Protein serine/threonine phosphatases > Mg2+- or Mn2+- dependent protein phosphatases (PPMs) > PPM1 phosphatases (PP2C)

[Genes in model organisms]
Homo sapiens (human): PPM1E
Mus musculus (house mouse): Ppm1e
Drosophila melanogaster (fruit fly): CG10376
Caenorhabditis elegans (nematode): fem-2
Rattus norvegicus (rat): Ppm1e
Danio rerio (zebrafish): ppm1e

[Cross-references]
GO: 0004722

[References]
Koh CG et al. The p21-activated kinase PAK is negatively regulated by POPX1 and POPX2, a pair of serine/threonine phosphatases of the PP2C family. Curr Biol 12:317-21 (2002) doi:10.1016/S0960-9822(02)00652-8
